SGMS1 (sphingomyelin synthase 1)
Signalling relations curated in SPIKE. Organism: Homo sapiens.

Interacts with: ATXN1 (IP) [PMID 16713569]